# PR:000037784

Organism: Homo sapiens
Source: iPTMnet

Substrates (phosphorylation sites) (1):
- RPL13A (ribosomal protein L13a): S77 (PRO); PMID 12962325, 18995835
